Text mining of the figure suggests these Homo sapiens genes: C3, C2, CD46, C5, CR1, FH, CD59, C6, C9, C7
Text mining of the figure suggests these Mus musculus genes: C3, C2, Cd46, fh, C6, C9, C7

Caption: Overview of the complement cascade and its regulators. Complement activation can be initiated by the classical pathway that is triggered by cross-linking, cell-bound subclasses of IgG and IgM antibodies (a), the mannose binding lectin (MBL) pathway triggered by carbohydrates present on bacteria surface (b), and the alternative pathway that undergoes spontaneous activation on cell surfaces (c). All three pathways converge into one key amplification step to form multimeric C3 convertases which cleave C3 to C3a and C3b, the latter initiating formation of the C5 convertase. Subsequently C5 cleavage yields C5a and C5b, ultimately forming the membrane attack complex (MAC, C5b-9) on the target cells. Complement activation/amplification is restrained on self-cells by several membrane-bound and soluble regulatory proteins. Surface-expressed regulators include Decay Accelerating Factor (DAF or CD55, accelerates the decay of cell-surface assembled C3 convertases), CD46 [membrane cofactor protein, MCP, co-factor for factor I (soluble) that inactivates C3b to iC3b], Crry, the murine homologue of CD46 that has both decay accelerating and co-factor activities, complement receptor 1, (CR1, CD35, binds to C3b/C4b and has co-factor activity) and CD59 (protectin, inhibits formation of the MAC). Factor H is a soluble complement regulator that exhibits both decay accelerating and co-factor activity. C1 inhibitor (C1-INH) disassociates the C1qrs complex (among other actions) limiting classical pathway activation. C1-INH: C1 inhibitor; CR1: complement receptor 1 (CD35); DAF: decay accelerating factor (CD55), fB: factor B; fD: factor D; fH: factor H; fI: factor I; fP: properdin; MAC: membrane attack complex C5b-9; MBL: mannose-binding lectin; MASP: mannan-binding serine peptidase.
Paper: Effects of complement activation on allograft injury. Joong Hyuk Sheen, et al. Curr Opin Organ Transplant. ;20(4):468-475. PMC4510836, F1
Pathway figure: Complement cascade and its regulators
